CellML model, repository ModelEngineering/ExplorerSB: A model of cell cycle behavior dominated by kinetics of a pathway stimulated by growth factors

Publication: PMID 17886749

This CellML version of the model has been checked in COR and PCEnv and the model runs to replicate the original published results as depicted in figure 3a of the paper. The units have been checked and are consistent. Additional variables 'free-E2F' and 'unphos-RB' were added for plotting.
ABSTRACT: A modified version of a previously developed mathematical model [Obeyesekere et al., Cell Prolif. (1997)] of the G1-phase of the cell cycle is presented. This model describes the regulation of the G1-phase that includes the interactions of the nuclear proteins, RB, cyclin E, cyclin D, cdk2, cdk4 and E2F. The effects of the growth factors on cyclin D synthesis under saturated or unsaturated growth factor conditions are investigated based on this model. The solutions to this model (a system of nonlinear ordinary differential equations) are discussed with respect to existing experiments. Predictions based on mathematical analysis of this model are presented. In particular, results are presented on the existence of two stablesolutions, i.e., bistability within the G1-phase. It is shown that this bistability exists under unsaturated growth factor concentration levels. This phenomenon is very noticeable if the efficiency of the signal transduction, initiated by the growth factors leading to cyclin D synthesis, is low. The biological significance of this result as well as possible experimental designs to test these predictions are presented.
The original paper reference is cited below:
A model of cell cycle behavior dominated by kinetics of a pathway stimulated by growth factors, Mandri N. Obeyesekere, Stuart O. Zimmerman, Edwin S. Tecarro and Giles Auchmuty, 1999, Bulletin of Mathematical Biology, 61, 917-934. PubMed ID: 17886749

Component parameters
  values: a_D = 0.4 first order rate constant, a_E = 0.16 first order rate constant, a_X = 0.08 first order rate constant, k = 0.05, q_D = 0.6, q_E = 0.6, q_X = 0.8, f = 0.2 first order rate constant, g = 0.528 first order rate constant, p_S = 0.6 first order rate constant, p_D = 0.48 first order rate constant, p_E = 0.096 first order rate constant, p_X = 0.48 first order rate constant, d_D = 0.4 first order rate constant, d_E = 0.2 first order rate constant, d_X = 1.04 first order rate constant, a_f = 0.9 first order rate constant, R_T = 2.5, theta = 1.5, GF = 6.3
Component D
  values: D = 0.1
  d(D)/dtime = a_D * k * GF / (1 + k * GF) - d_D * E * D
Component E
  values: E = 0.6
  d(E)/dtime = a_E * (1 + a_f * (theta - R_S)) * 1 - d_E * X * E
Component R
  values: R = 0.5
  d(R)/dtime = p_X * X * (R_T - R_S - R) / (q_X + R_T - R_S - R + X) - p_S * (theta - R_S) * R
Component R_S
  values: R_S = 1
  d(R_S)/dtime = p_S * (theta - R_S) * R - p_D * R_S * D / (q_D + R_S + D) - p_E * R_S * E / (q_E + R_S + E)
Component X
  values: X = 0.7
  d(X)/dtime = a_X * E + f * (theta - R_S) + g * X^2 * E - d_X * X
Component unpho_RB
  unpho_RB = R + R_S
Component free_E2F
  free_E2F = theta - R_S